EBI3: innate immunity interactions
Curated in InnateDB. Organism: Homo sapiens.

- EBI3 interacts with IL12A (physical association; IL12A dna). anti tag coimmunoprecipitation, B cell, B-lymphoblastoid cell line, PMID 9342359; anti bait coimmunoprecipitation, PMID 18033300